Reaction: (S)-N-Methylcoclaurine + (R)-N-Methylcoclaurine <=> Tubocurarine
KEGG reaction R08458

Equation
(S)-N-Methylcoclaurine + (R)-N-Methylcoclaurine <=> Tubocurarine

Compounds
- (S)-N-Methylcoclaurine (C05176, C18H21NO3)
- (R)-N-Methylcoclaurine (C05243, C18H21NO3)
- Tubocurarine (C07547, C37H41N2O6)

Substrate-product pairs
- (S)-N-Methylcoclaurine / Tubocurarine (RC00993)
- (R)-N-Methylcoclaurine / Tubocurarine (RC02208)

Pathways
- Isoquinoline alkaloid biosynthesis (map00950)

Comment
- radical coupling reaction
- incomplete reaction
